Regulator: PTPRT (protein tyrosine phosphatase receptor type T)
Species: Homo sapiens
Database: CollecTRI2
Regulator class: candidate transcription cofactor
Content: signed links from curated resources and from text mining of abstracts (ExTRI2); counts in brackets are statements of an increase or a decrease

Activated targets (4):
- BIRC5 (baculoviral IAP repeat containing 5): ExTRI2; PMID 38216925
- GRIA2 (glutamate ionotropic receptor AMPA type subunit 2): ExTRI2; PMID 32938684
- OIP5 (Opa interacting protein 5): ExTRI2; PMID 38216925
- CDCA3 (cell division cycle associated 3): ExTRI2; PMID 38216925

Repressed targets (6):
- BCL2L1 (BCL2 like 1): ExTRI2; PMID 31595832
- SLC6A11 (solute carrier family 6 member 11): ExTRI2; PMID 32938684
- STAT3 (signal transducer and activator of transcription 3): ExTRI2 (0 up, 2 down); PMID 17360477, 27267892, 36583697, 25982282
- EPHB2 (EPH receptor B2): ExTRI2; PMID 35149533
- CCND1 (cyclin D1): ExTRI2; PMID 31595832
- SLC3A2 (solute carrier family 3 member 2): ExTRI2; PMID 29805737

Targets with no sign in the literature, given a positive sign by the database's default rules (4):
- CDH1 (cadherin 1): ExTRI2; PMID 16973135
- PXN (paxillin): ExTRI2; PMID 27447856, 20133777
- SLTM (SAFB like transcription modulator): ExTRI2; PMID 12475979
- BCR (BCR activator of RhoGEF and GTPase): ExTRI2; PMID 22767509
